A compound

[Properties]
  Formula: C30H46O5
  Exact mass: 486.3345
  Mol weight: 486.68

[Classification]
  Phytochemical compounds > Terpenoids > Triterpenoids (C30) > Protostanes

The compound described above: Alisol C
KEGG compound C17461

[Cross-references]
  PubChem: 96023809
  ChEBI: 81105
  NIKKAJI: J17.942F
